Candidate Homo sapiens genes, from OCR of the figure and alias matching: CISH, ARHGEF2, SLC2A4RG, NEDD4L, ZNF629, ZNF44, ZNF436, ZNF501, ZNF569, ZNF763, TRA-TGC7-1, ZUP1, RASA1, RGS6, MTG1, AGFG1, RAB10, RAB11A, RAB11B, RAB12, RAB13, RAB14, RAB15, RAB17, RAB18, RAB19, RAB1A, RAB1B, RAB1C, RAB20, RAB21, RAB22A, RAB23, RAB24, RAB25, RAB26, RAB27A, RAB27B, RAB28, RAB2A, RAB2B, RAB30, RAB31, RAB32, RAB33A, RAB33B, RAB34, RAB35, RAB36, RAB37, RAB38, RAB39A, RAB39B, RAB3A, RAB3B, RAB3C, RAB3D, RAB40A, RAB40AL, RAB40B, RAB40C, RAB41, RAB42, RAB43, RAB44, RAB4A, RAB4B, RAB5A, RAB5B, RAB5C, RAB6A, RAB6B, RAB6C, RAB7A, RAB7B, RAB29, RAB8A, RAB8B, RAB9A, RAB9B, RABL2A, RABL2B, RABL3, IFT22

Caption: Model for the regulatory function of UBD-GEF proteins auto-ubiquitylation. A comparison is shown between models of yeast and of human GEF-containing Ub receptors of the endocytic pathway. The localization of human Rabex5 and of yeast Vps9 proteins is regulated by auto-ubiquitylation. Trans complexes with ubiquitylated transmembrane cargo are on the membrane of early endosomes. This trans interaction promotes the nucleotide exchange of the Rab5 protein family members that are anchored to the same membrane through a geranylgeranyl group. Auto-ubiquitylation of the GEF-containing Ub receptors blocks their UBDs in cis, and therefore sequesters them from the membrane. It is believed that a specific deubiquitylation enzyme (DUB) stimulates the cycle by reversing the ubiquitylation signal.
Paper: Synthetic biology approach to reconstituting the ubiquitylation cascade in bacteria. Tal Keren-Kaplan, et al. EMBO J. 2012 Jan 18;31(2):378-390. PMC3261559, F8
Pathway figure: The regulatory function of UBD-GEF proteins auto-ubiquitylation
